# Peptidase T (gene PEPT, UniProt Q5PMK2, HMDBP14578); also called Aminotripeptidase, Tripeptide aminopeptidase, Tripeptidase

Organism: Salmonella enterica subsp. enterica serovar Paratyphi A str. ATCC 9150
EC: 3.4.11.4
Specific function: Cleaves the N-terminal amino acid of tripeptides.
Domains: Peptidase_M20 (PF01546), M20_dimer (PF07687)

## Associated metabolites
Tripeptide

## Gene Ontology
Biological process: peptide catabolic process
Cellular component: cytoplasm
Molecular function: zinc ion binding; tripeptide aminopeptidase activity; metallopeptidase activity

## References
PMID 15531882